Automatic matches of the figure's words to Homo sapiens gene names (unchecked): SOCS1, STAT1, IFNG

Caption: Hierarchical representation of the JAK-STAT pathway with SOCS1 subsystem as a coordinator
Paper: Complex Systems Biology Approach To Understanding Coordination of JAK-STAT Signaling. Radina P. Soebiyanto, et al. Biosystems. ;90(3):830-842. PMC2128044, F12
Pathway figure: Hierarchical representation of the JAK-STAT pathway with SOCS1 subsystem as a coordinator
